(Gal)4 (GlcNAc)7 (Man)3
KEGG glycan G02678

[Properties]
  Mass: 2575.4
  Composition: (Gal)4 (GlcNAc)7 (Man)3

[Cross-references]
  CCSD
  GlyTouCan: G96852SM
  JCGGDB: JCGG-STR009662
